Translation in Escherichia coli ATCC 8739
Subsystem of iEcolC_1368, a genome-scale metabolic model of Escherichia coli ATCC 8739. It holds 1 reaction and 1 gene.

- 2 H+ + Alpha-D-Ribose 5-phosphate + Uracil => H2O + Pseudouridine 5 phosphate C9H11N2O9P in the cytosol. Pseudouridylate synthase, encoded by EcolC_1087.